Organism: Escherichia coli (strain K12 / DH10B)

Sub-pathway: CoA from (R)-pantothenate
Step 1 of 5: Pantothenate kinase, gene coaA (ECDH10B_4163), UniProt B1XBY1, EC 2.7.1.33
  (R)-pantothenate + ATP = (R)-4'-phosphopantothenate + ADP + H(+) [RHEA:16373]
  Location: Cytoplasm
  Evidence for the pathway: by sequence model
Step 4 of 5: Phosphopantetheine adenylyltransferase, gene coaD (ECDH10B_3816), UniProt B1X968, EC 2.7.7.3
  (R)-4'-phosphopantetheine + ATP + H(+) = 3'-dephospho-CoA + diphosphate [RHEA:19801]
  Cofactors: Mg(2+)
  Location: Cytoplasm
  Evidence for the pathway: by sequence model

Pathway: coenzyme A biosynthesis (cofactor biosynthesis) in Escherichia coli (strain K12 / DH10B).
